D-Amino Acids as a Biomarker in Schizophrenia
D-Amino Acids as a Biomarker in Schizophrenia. Kurumi Taniguchi, et al. Diseases. 2022 Mar;10(1):9. PMC8883943, F1

Illustration of the general D-Serine or D-Aspartate metabolic pathway in bacteria and/or in mammals. D-Amino acid oxidase (DAO) catalyzes the oxidative deamination of D-Serine. The DAO activator G72/G30 could stimulate the DAO. Both D-Serine and D-Aspartate are involved in NMDA receptor signaling in the neuron. The arrowhead means stimulation and/or augmentation, whereas the hammerhead represents inhibition. As a footnote, some serious events have been omitted for simplicity. DDO: D-Aspartate oxidase; DAOA: DAO activator; NMDA: N-methyl-D-aspartate.

Possible Homo sapiens genes, matched automatically to the figure's text: DAO, DDO, DAOA
Possible Mus musculus genes, matched automatically to the figure's text: oh, Dao, Ddo
